Lta4h, leukotriene A4 hydrolase (Mus musculus)
==============================================

Lipid-related gene in the LIPID MAPS Proteome Database (LMP001363). Gene ID 16993. UniProt P24527.

Synonyms: -
Alternate names: leukotriene A-4 hydrolase; LTA4 hydrodase; LTA-4 hydrolase
Map Location: 10 10 C3
EC Number: 3.3.2.6
Biophysicochemical Properties: Kinetic parameters: KM=5 uM for leukotriene A4 {ECO:0000269 PubMed:9287304}; Vmax=1030 nmol/min/mg enzyme for leukotriene A4 {ECO:0000269 PubMed:9287304};
Catalytic Activity: (7E,9E,11Z,14Z)-(5S,6S)-5,6-epoxyicosa- 7,9,11,14-tetraenoate + H(2)O = (6Z,8E,10E,14Z)-(5S,12R)-5,12- dihydroxyicosa-6,8,10,14-tetraenoate. {ECO:0000269 PubMed:9287304}.
Cofactor: Name=Zn(2+); Xref=ChEBI:CHEBI:29105; Note=Binds 1 zinc ion per subunit.;
Enzyme Regulation: Inhibited by bestatin. Subject to suicide inhibition by leukotriene A4. {ECO:0000269 PubMed:9287304}.
Function: Epoxide hydrolase that catalyzes the final step in the biosynthesis of the proinflammatory mediator leukotriene B4. Has also aminopeptidase activity. {ECO:0000269 PubMed:9287304}.
Pathway: Lipid metabolism; leukotriene B4 biosynthesis.
Ptm: Phosphorylation at Ser-416 inhibits enzymatic activity. {ECO:0000250}.
Similarity: Belongs to the peptidase M1 family. {ECO:0000305}.
Subcellular Location: Cytoplasm.
KEGG pathways: Arachidonic acid metabolism
Reactome pathways: Synthesis of Leukotrienes (LT) and Eoxins (EX)
GO function: aminopeptidase activity (ISS); epoxide hydrolase activity (ISS); leukotriene-A4 hydrolase activity (ISS); metallopeptidase activity (IEA); poly(A) RNA binding (IEA); zinc ion binding (ISS)
GO process: leukotriene biosynthetic process (ISS); peptide catabolic process (ISS)
GO component: cytoplasm (IEA); extracellular vesicular exosome (IEA); nucleus (IEA)
Domains: Armadillo-type fold; Leukotriene A4 hydrolase; Peptidase M1, alanine aminopeptidase/leukotriene A4 hydrolase; Peptidase M1, leukotriene A4 hydrolase, aminopeptidase C-terminal; Peptidase M1, membrane alanine aminopeptidase, N-terminal